Ortholog: protein YIPF1/2
KEGG ortholog K22940
Symbol: YIPF1_2

## Functional classification
- KEGG Orthology (KO) > Brite Hierarchies > Protein families: genetic information processing > Membrane trafficking
- Membrane trafficking > Endoplasmic reticulum (ER) - Golgi transport > Others > YIPF proteins

## Genes in model organisms
- Homo sapiens (human): YIPF1, YIPF2
- Mus musculus (house mouse): Yipf1, Yipf2
- Drosophila melanogaster (fruit fly): CG4645
- Caenorhabditis elegans (nematode): Y25C1A.7
- Saccharomyces cerevisiae (budding yeast): YIP5
- Arabidopsis thaliana (thale cress): AT2G39805, AT3G05280, AT5G27490
- Rattus norvegicus (rat): Yipf1, Yipf2
- Danio rerio (zebrafish): yipf2, yipf1
- Schizosaccharomyces pombe (fission yeast): yip5
- Oryza sativa japonica (Japanese rice): 4327734, 4338982

## Cross-references
- TC: 9.B.135.2

## References
- Soonthornsit J et al. YIPF1, YIPF2, and YIPF6 are medial-/trans-Golgi and trans-Golgi network-localized Yip domain family proteins, which play a role in the Golgi reassembly and glycan  synthesis. Exp Cell Res 353:100-108 (2017) doi:10.1016/j.yexcr.2017.03.011
